Type: protein
Organism: Homo sapiens

Curated causal relations that act on it:
1. PRKACA (cAMP-dependent protein kinase catalytic subunit alpha) acts, with unknown effect, on [this protein] by phosphorylation at Ser385 (NSKERHNsVECLDGL).
  Evidence (PMID 19151997; Homo sapiens): Using this approach, we identified s385 as an in vitro phosphorylation site. Mutation of this residue to alanine resulted in a reduced sensitivity of kir3.1* currents to h89 and forskolin, confirming an in vivo role for this novel site of the kir3.1 channel subunit in its regulation by pka.

Regulated entity: KCNJ3
Identifier: P48549
Protein name: G protein-activated inward rectifier potassium channel 1